pathway: Steroid hormone biosynthesis

ModelSEED model template for Gram-negative bacteria, version 7. Each reaction is followed by the functional roles that bring it into a model.

3-phosphoadenylylsulfate + Estradiol <=> Adenosine 3-5-bisphosphate + H+ + Estradiol-17beta 3-sulfate (rxn00385; conditional)
NAD + Pregnenolone <=> NADH + H+ + Progesterone (rxn01586; conditional)
NADH + H+ + Progesterone <=> NAD + 20alpha-Hydroxyprogesterone (rxn01582; conditional)
NAD + 17alpha-Estradiol <=> NADH + H+ + Estrone (rxn01688; conditional)
3-phosphoadenylylsulfate + Estrone <=> Adenosine 3-5-bisphosphate + H+ + Estrone 3-sulfate (rxn01690; conditional)
H2O + Estrone 3-sulfate <=> Sulfate + H+ + Estrone (rxn02798; conditional)
  requires: arylsulfatase (EC 3.1.6.1)
NADH + O2 + H+ + Estrone => H2O + NAD + 2-Hydroxyestrone (rxn01694; conditional)
S-Adenosyl-L-methionine + 2-Hydroxyestrone <=> S-Adenosyl-homocysteine + H+ + 2-Methoxyestrone (rxn03258; conditional)
3-phosphoadenylylsulfate + 2-Methoxyestrone <=> Adenosine 3-5-bisphosphate + H+ + 2-Methoxyestrone 3-sulfate (rxn00386; conditional)
NADP + 17alpha-Estradiol <=> NADPH + H+ + Estrone (rxn01689; conditional)
NADPH + O2 + H+ + Estrone => H2O + NADP + 2-Hydroxyestrone (rxn01695; conditional)
NAD + Estradiol <=> NADH + H+ + Estrone (rxn01692; conditional)
NADPH + O2 + H+ + Estrone => H2O + NADP + 16alpha-Hydroxyestrone (rxn01696; conditional)
NAD + Estriol <=> NADH + H+ + 16alpha-Hydroxyestrone (rxn03200; conditional)
NADP + Estriol <=> NADPH + H+ + 16alpha-Hydroxyestrone (rxn03201; conditional)
NADP + Estradiol <=> NADPH + H+ + Estrone (rxn01693; conditional)
UDPglucuronate + Estrone <=> UDP + Estrone glucuronide (rxn01697; conditional)
NAD + Androsterone <=> NADH + H+ + Androstanedione (rxn01793; conditional)
NADP + Androsterone <=> NADPH + H+ + Androstanedione (rxn01794; conditional)
UDPglucuronate + Androsterone <=> UDP + Androsterone glucuronide (rxn01795; conditional)
NADH + O2 + H+ + Estradiol => H2O + NAD + 2-OH-Estradiol (rxn02214; conditional)
S-Adenosyl-L-methionine + 2-OH-Estradiol <=> S-Adenosyl-homocysteine + H+ + 2-Methoxyestradiol-17beta (rxn03260; conditional)
3-phosphoadenylylsulfate + 2-Methoxyestradiol-17beta <=> Adenosine 3-5-bisphosphate + H+ + 2-Methoxyestradiol-17beta 3-sulfate (rxn00387; conditional)
NADPH + O2 + H+ + Estradiol => H2O + NADP + Estriol (rxn02215; conditional)
UDPglucuronate + Estriol <=> UDP + 16-Glucuronide-estriol (rxn03202; conditional)
NADPH + O2 + H+ + Estradiol => H2O + NADP + 2-OH-Estradiol (rxn02216; conditional)
UDPglucuronate + Estradiol <=> UDP + Estradiol-17beta 3-glucuronide (rxn02217; conditional)
NADP + 17alpha,20alpha-Dihydroxypregn-4-en-3-one <=> NADPH + H+ + 17alpha-Hydroxyprogesterone (rxn02384; conditional)
17alpha-Hydroxyprogesterone <=> Acetaldehyde + Androstenedione (rxn01341; conditional)
17alpha-Hydroxypregnenolone <=> Acetaldehyde + DHA (rxn12159; conditional)
NAD + DHA <=> NADH + H+ + Androstenedione (rxn01337; conditional)
NADP + 5beta-Androstane-3,17-dione <=> NADPH + H+ + Androstenedione (rxn14099; conditional)
NAD + 17alpha-Hydroxypregnenolone <=> NADH + H+ + 17alpha-Hydroxyprogesterone (rxn02385; conditional)
O2 + 2 H+ + 17alpha-Hydroxyprogesterone + Reducedferredoxin => H2O + 21-Deoxycortisol + Oxidizedferredoxin (rxn11982; conditional)
NADPH + H+ + Aldosterone <=> NADP + 11beta,21-Dihydroxy-3,20-oxo-5beta-pregnan-18-al (rxn02636; conditional)
NAD + 3alpha,11beta,21-Trihydroxy-20-oxo-5beta-pregnan-18-al <=> NADH + H+ + 11beta,21-Dihydroxy-3,20-oxo-5beta-pregnan-18-al (rxn03305; conditional)
NADP + 3alpha,11beta,21-Trihydroxy-20-oxo-5beta-pregnan-18-al <=> NADPH + H+ + 11beta,21-Dihydroxy-3,20-oxo-5beta-pregnan-18-al (rxn03306; conditional)
NAD + 21-Hydroxypregnenolone <=> NADH + H+ + DOC (rxn02905; conditional)
O2 + 2 H+ + DOC + Reducedferredoxin => H2O + Corticosterone + Oxidizedferredoxin (rxn06507; conditional)
NAD + Corticosterone <=> NADH + H+ + 11-Dehydrocorticosterone (rxn02717; gapfilling)
NADP + Corticosterone <=> NADPH + H+ + 11-Dehydrocorticosterone (rxn02718; conditional)
NAD + Etiocholan-3alpha-ol-17-one <=> NADH + H+ + 5beta-Androstane-3,17-dione (rxn03000; conditional)
NADP + Etiocholan-3alpha-ol-17-one <=> NADPH + H+ + 5beta-Androstane-3,17-dione (rxn03001; conditional)
UDPglucuronate + Etiocholan-3alpha-ol-17-one <=> UDP + Etiocholan-3alpha-ol-17-one 3-glucuronide (rxn03024; conditional)
NADPH + O2 + H+ + 17alpha-Hydroxypregnenolone => H2O + NADP + 17alpha,21-Dihydroxypregnenolone (rxn03196; conditional)
O2 + 2 H+ + 17alpha,21-Dihydroxypregnenolone + Reducedferredoxin => H2O + 11beta,17alpha,21-Trihydroxypregnenolone + Oxidizedferredoxin (rxn12002; conditional)
NADH + H+ + Cortisol <=> NAD + 11beta,17alpha,21-Trihydroxypregnenolone (rxn02038; conditional)
NADH + H+ + 4-Androsten-16alpha-ol-3,17-dione <=> NAD + 16alpha-Hydroxydehydroepiandrosterone (rxn03198; conditional)
NAD + Cortolone <=> NADH + H+ + Urocortisone (rxn03301; conditional)
NAD + Urocortisone <=> NADH + H+ + 4,5beta-Dihydrocortisone (rxn03299; conditional)
NADP + 4,5beta-Dihydrocortisone <=> NADPH + H+ + Cortisone (rxn02070; conditional)
NAD + Cortisol <=> NADH + H+ + Cortisone (rxn02034; conditional)
NADP + Cortisol <=> NADPH + H+ + Cortisone (rxn02035; conditional)
NAD + Cortol <=> NADH + H+ + Urocortisol (rxn03304; conditional)
NAD + Urocortisol <=> NADH + H+ + 5beta-Pregnane-11beta,17alpha,21-triol-3,20-dione (rxn03302; conditional)
NADP + 5beta-Pregnane-11beta,17alpha,21-triol-3,20-dione <=> NADPH + H+ + Cortisol (rxn02039; conditional)
NAD + Tetrahydrocorticosterone <=> NADH + H+ + 5beta-Pregnane-11beta,21-diol-3,20-dione (rxn03307; conditional)
NADP + Tetrahydrocorticosterone <=> NADPH + H+ + 5beta-Pregnane-11beta,21-diol-3,20-dione (rxn03308; conditional)
NADP + Tetrahydrocorticosterone <=> NADPH + H+ + 5beta-Pregnane-3alpha,21-diol-11,20-dione (rxn03310; conditional)
NAD + 5beta-Pregnane-3alpha,21-diol-11,20-dione <=> NADH + H+ + 21-Hydroxy-5beta-pregnane-3,11,20-trione (rxn03311; conditional)
NADP + 5beta-Pregnane-3alpha,21-diol-11,20-dione <=> NADPH + H+ + 21-Hydroxy-5beta-pregnane-3,11,20-trione (rxn03312; conditional)
NAD + 3alpha,20alpha,21-Trihydroxy-5beta-pregnane-11-one <=> NADH + H+ + 5beta-Pregnane-3alpha,21-diol-11,20-dione (rxn03313; conditional)
NAD + Diol <=> NADH + H+ + 3alpha-Hydroxy-5beta-pregnane-20-one (rxn03316; conditional)
NAD + 3alpha-Hydroxy-5beta-pregnane-20-one <=> NADH + H+ + 5beta-Pregnane-3,20-dione (rxn03314; conditional)
NADPH + H+ + Progesterone <=> NADP + 5beta-Pregnane-3,20-dione (rxn01588; conditional)
NADP + 3alpha-Hydroxy-5beta-pregnane-20-one <=> NADPH + H+ + 5beta-Pregnane-3,20-dione (rxn03315; conditional)
NADH + H+ + Cortodoxone <=> NAD + 17alpha,21-Dihydroxypregnenolone (rxn03317; conditional)
NADPH + O2 + H+ + 20alpha-Hydroxycholesterol => H2O + NADP + 17alpha,20alpha-Dihydroxycholesterol (rxn03320; conditional)
O2 + 2 H+ + Cortodoxone + Reducedferredoxin => H2O + Cortisol + Oxidizedferredoxin (rxn06262; conditional)
NAD + 11beta-Hydroxytestosterone <=> NADH + H+ + 4-Androsten-11beta-ol-3,17-dione (rxn14007; conditional)
NADP + 4-Androsten-11beta-ol-3,17-dione <=> NADPH + H+ + Adrenosterone (rxn03256; conditional)
NADPH + H+ + Androstanolone <=> NADP + Androstan-3alpha,17beta-diol (rxn14041; conditional)
NADPH + O2 + H+ + Pregnenolone => H2O + NADP + 7alpha-Hydroxypregnenolone (rxn14164; conditional)
NADP + Allopregnan-20alpha-ol-3-one <=> NADPH + H+ + 5alpha-Pregnane-3,20-dione (rxn14177; conditional)
NADP + 5alpha-Pregnane-3,20-dione <=> NADPH + H+ + Progesterone (rxn01583; conditional)
NADPH + H+ + Progesterone <=> NADP + 20alpha-Hydroxyprogesterone (rxn01584; conditional)
NADP + 11beta-Hydroxytestosterone <=> NADPH + H+ + 4-Androsten-11beta-ol-3,17-dione (rxn14276; conditional)
NADP + 5beta-Dihydrotestosterone <=> NADPH + H+ + Testosterone (rxn14291; conditional)
NADH + H+ + Testosterone <=> NAD + Androstenediol (rxn01809; conditional)
NAD + Androstenediol <=> NADH + H+ + DHA (rxn02446; conditional)
3-phosphoadenylylsulfate + DHA <=> Adenosine 3-5-bisphosphate + H+ + Dehydroepiandrosterone sulfate (rxn02445; conditional)
H2O + Dehydroepiandrosterone sulfate <=> Sulfate + H+ + DHA (rxn02444; conditional)
NADPH + O2 + H+ + DHA => H2O + NADP + 16alpha-Hydroxydehydroepiandrosterone (rxn02448; conditional)
NADPH + H+ + Allopregnan-20alpha-ol-3-one <=> NADP + Allopregnane-3alpha,20alpha-diol (rxn14375; conditional)
NADP + Allopregnane-3alpha,20alpha-diol <=> NADPH + H+ + 3-alpha-OH DHP (rxn14179; conditional)
NADPH + H+ + 5alpha-Pregnane-3,20-dione <=> NADP + 3-alpha-OH DHP (rxn14124; conditional)
UDPglucuronate + Testosterone <=> UDP + Testosterone glucuronide (rxn01812; conditional)
NADP + Androstenediol <=> NADPH + H+ + DHA (rxn02447; conditional)
NADPH + O2 + H+ + DHA => H2O + NADP + 7alpha-OH-DHEA (rxn14327; conditional)
UDPglucuronate + 2-Methoxyestrone <=> UDP + 2-Methoxyestrone 3-glucuronide (rxn03025; conditional)
UDPglucuronate + 2-Methoxyestradiol-17beta <=> UDP + 2-Methoxy-estradiol-17beta 3-glucuronide (rxn03026; conditional)
NADPH + H+ + 4,5beta-Dihydrocortisone <=> NADP + Urocortisone (rxn03300; conditional)
NADP + Urocortisol <=> NADPH + H+ + 5beta-Pregnane-11beta,17alpha,21-triol-3,20-dione (rxn03303; conditional)
O2 + 2 H+ + Progesterone + Reducedferredoxin => H2O + 11beta-Hydroxyprogesterone + Oxidizedferredoxin (rxn06133; conditional)
NADPH + H+ + Allopregnane-21-ol-3,20-dione <=> NADP + 5-alpha-THDOC (rxn14176; conditional)
NADPH + H+ + DOC <=> NADP + Allopregnane-21-ol-3,20-dione (rxn14322; conditional)